LAMB3 (laminin, beta 3)
Signalling relations curated in SPIKE. Organism: Homo sapiens.

- Interacts with: PDIA3 (IP) [PMID 17170699]